A KEGG ortholog group

Pathways:
* Plant hormone signal transduction (map04075)

Name of this ortholog: GRR1-like protein 1
KEGG ortholog K27741
Symbol: GRH1, AFB1

Genes in model organisms:
* Arabidopsis thaliana (thale cress): GRH1

Cross-references:
* GO: 0010011

References:
* Dharmasiri N et al. Plant development is regulated by a family of auxin receptor F box proteins. Dev Cell 9:109-19 (2005) doi:10.1016/j.devcel.2005.05.014
* Navarro L et al. A plant miRNA contributes to antibacterial resistance by repressing auxin signaling. Science 312:436-9 (2006) doi:10.1126/science.1126088
